C8x-C8y:*-S4a:N4x+N5x-N4x+N5x
KEGG reaction class RC03323 (atom-type changes at the reaction centre, the different atoms and the matched atoms)

[Substrate-product pairs]
- Hercynine / S-(Hercyn-2-yl)-L-cysteine S-oxide
- Hercynine / gamma-L-Glutamyl-S-(hercyn-2-yl)-L-cysteine S-oxide

[Reactions]
- Hercynine + gamma-L-Glutamyl-L-cysteine + Oxygen <=> gamma-L-Glutamyl-S-(hercyn-2-yl)-L-cysteine S-oxide + H2O (R11013)
- Hercynine + L-Cysteine + Oxygen <=> S-(Hercyn-2-yl)-L-cysteine S-oxide + H2O (R11014)

[Pathways]
- Histidine metabolism (rn00340)
- Metabolic pathways (rn01100)

[Orthologs]
- gamma-glutamyl hercynylcysteine S-oxide synthase [EC:1.14.99.50] (K18912)
- L-histidine Nalpha-methyltransferase / hercynylcysteine S-oxide synthase [EC:2.1.1.44 1.21.3.10] (K20246)
